A compound

Reactions:
* UDP-N-acetyl-alpha-D-glucosamine + beta-D-Galactosyl-(1->4)-N-acetyl-beta-D-glucosaminyl-R <=> UDP + this compound (R02790, EC 2.4.1.150)

The compound described above: N-Acetyl-beta-D-glucosaminyl-1,6-beta-D-galactosyl-1,4-N-acetyl-D-glucosaminyl-R
KEGG compound C04891
Also called: N-Acetyl-beta-D-glucosaminyl-(1->6)-beta-D-galactosyl-(1->4)-N-acetyl-D-glucosaminyl-R
